Organism: not recorded

## Reactions catalysed
Adenosine triphosphate + NAD => Adenosine diphosphate + NADP

Enzyme or complex: NAD kinase (Nadk, UniProt F7EXV6)